sterol O-acyltransferase
Rhea reaction RHEA:17729

Enzyme classification: EC 2.3.1.26, sterol O-acyltransferase
Equation: an acyl-CoA + cholesterol = a cholesterol ester + CoA
Left side:
- an acyl-CoA [acyl-CoA(4−)]: CHEBI:58342; formula C22H31N7O17P3SR, charge -4; SMILES [1*]C(=O)SCCNC(=O)CCNC(=O)[C@H](O)C(C)(C)COP(=O)([O-])OP(=O)([O-])OC[C@H]1O[C@@H](n2cnc3c(N)ncnc32)[C@H](O)[C@@H]1OP(=O)([O-])[O-]
- cholesterol: CHEBI:16113; formula C27H46O, charge 0; SMILES CC(C)CCC[C@@H](C)[C@H]1CC[C@H]2[C@@H]3CC=C4C[C@@H](O)CC[C@]4(C)[C@H]3CC[C@]12C
Right side:
- a cholesterol ester [cholesteryl ester]: CHEBI:17002; formula C28H45O2R, charge 0; SMILES *C(=O)O[C@H]1CC[C@@]2(C)C(=CC[C@H]3[C@@H]4CC[C@H]([C@H](C)CCCC(C)C)[C@@]4(C)CC[C@@H]32)C1
- CoA [coenzyme A(4−)]: CHEBI:57287; formula C21H32N7O16P3S, charge -4; SMILES CC(C)(COP(=O)([O-])OP(=O)([O-])OC[C@H]1O[C@@H](n2cnc3c(N)ncnc32)[C@H](O)[C@@H]1OP(=O)([O-])[O-])[C@@H](O)C(=O)NCCC(=O)NCCS
Reaction SMILES (left to right): [1*]C(=O)SCCNC(=O)CCNC(=O)[C@H](O)C(C)(C)COP(=O)([O-])OP(=O)([O-])OC[C@H]1O[C@@H](N2C=NC3=C2N=CN=C3N)[C@H](O)[C@@H]1OP(=O)([O-])[O-].[H][C@@]12C/C=C3/C[C@@H](O)CC[C@]3(C)[C@@]1([H])CC[C@@]1(C)[C@@]2([H])CC[C@]1([H])[C@H](C)CCCC(C)C>>*C(=O)O[C@H]1CC[C@@]2(C)/C(=C\C[C@@]3([H])[C@]4([H])CC[C@]([H])([C@H](C)CCCC(C)C)[C@@]4(C)CC[C@@]32[H])C1.CC(C)(COP(=O)([O-])OP(=O)([O-])OC[C@H]1O[C@@H](N2C=NC3=C2N=CN=C3N)[C@H](O)[C@@H]1OP(=O)([O-])[O-])[C@@H](O)C(=O)NCCC(=O)NCCS
Status: approved, chemically balanced.
Gene Ontology function: GO:0034736 cholesterol O-acyltransferase activity
Cross-references: Reactome R-HSA-8876696.2; MetaCyc STEROL-O-ACYLTRANSFERASE-RXN; KEGG R01461
General form of 10 reaction(s):
- cholesterol + (9Z)-octadecenoyl-CoA = cholesteryl (9Z-octadecenoate) + CoA (RHEA:41436)
- cholesterol + hexadecanoyl-CoA = cholesteryl hexadecanoate + CoA (RHEA:42792)
- (9Z,12Z)-octadecadienoyl-CoA + cholesterol = cholesteryl (9Z,12Z)-octadecadienoate + CoA (RHEA:42796)
- octadecanoyl-CoA + cholesterol = cholesteryl octadecanoate + CoA (RHEA:42812)
- (5Z,8Z,11Z,14Z)-eicosatetraenoyl-CoA + cholesterol = cholesteryl (5Z,8Z,11Z,14Z)-eicosatetraenoate + CoA (RHEA:42816)
- (5Z,8Z,11Z,14Z,17Z)-eicosapentaenoyl-CoA + cholesterol = (5Z,8Z,11Z,14Z,17Z-eicosapentaenoyl)-cholesterol + CoA (RHEA:46612)
- (9Z,12Z,15Z)-octadecatrienoyl-CoA + cholesterol = (9Z,12Z,15Z-octadecatrienoyl)-cholesterol + CoA (RHEA:46620)
- (9Z)-hexadecenoyl-CoA + cholesterol = cholesteryl (9Z)-hexadecenoate + CoA (RHEA:64320)
- (11Z)-octadecenoyl-CoA + cholesterol = cholesteryl (11Z)-octadecenoate + CoA (RHEA:64324)
- (7Z)-octadecenoyl-CoA + cholesterol = cholesteryl (7Z)-octadecenoate + CoA (RHEA:64328)

Enzymes curated in Swiss-Prot (10 proteins, 6 organisms):
- Homo sapiens (Human): SOAT2, Sterol O-acyltransferase 2 (O75908; physiological direction left-to-right; experimental; PMID:16647063, PMID:11294643); SOAT1, Sterol O-acyltransferase 1 (P35610; physiological direction left-to-right; experimental; PMID:16647063, PMID:18480028, PMID:32433613, PMID:32433614)
- Chlorocebus aethiops (Green monkey) (Cercopithecus aethiops): SOAT2, Sterol O-acyltransferase 2 (O77759; physiological direction left-to-right; by similarity); SOAT1, Sterol O-acyltransferase 1 (O77760; physiological direction left-to-right; by similarity)
- Cricetulus griseus (Chinese hamster) (Cricetulus barabensis griseus): SOAT1, Sterol O-acyltransferase 1 (Q60457; physiological direction left-to-right; by similarity)
- Macaca fascicularis (Crab-eating macaque) (Cynomolgus monkey): SOAT1, Sterol O-acyltransferase 1 (O77761; physiological direction left-to-right; by similarity)
- Mus musculus (Mouse): Soat2, Sterol O-acyltransferase 2 (O88908; physiological direction left-to-right; by similarity); Soat1, Sterol O-acyltransferase 1 (Q61263; physiological direction left-to-right; by similarity)
- Rattus norvegicus (Rat): Soat1, Sterol O-acyltransferase 1 (O70536; physiological direction left-to-right; by similarity); Soat2, Sterol O-acyltransferase 2 (Q7TQM4; physiological direction left-to-right; by similarity)

Literature: PMID:17691824, PMID:32433614, PMID:16154994, PMID:11264983
